Possible Homo sapiens genes, matched automatically to the figure's text: JAG1, HES1, HEY1, HPDL, JAK2

Caption: The NOTCH signaling pathway occurs upon the interaction of JAG1 with the NOTCH receptor. This causes γ-secretase to cleave the NIC, which moves to the nucleus, leading to the initiation of transcription of NOTCH target genes such as Hes1 and Hey1. This is known as the canonical NOTCH pathway. Target genes are present even after inhibiting γ-secretase. This is known as the non-canonical NOTCH. Created with BioRender.com.
Paper: Biomedical engineering approaches for the delivery of JAGGED1 as a potential tissue regenerative therapy. Sundus Kaimari, et al. Front Bioeng Biotechnol. 2023;11:1217211. PMC10534981, F1
Pathway figure: Biomedical engineering approaches for the delivery of JAGGED1 as a potential tissue regenerative therapy
